Cxcl10: innate immunity interactions
Curated in InnateDB. Organism: Mus musculus.

- Cxcl10 directly interacts with CXCR3 (direct interaction; CXCR3 DNA). competition binding, pre-B cell, PMID 12571234
- Rela (p65) physically associates with the Cxcl10 enhancer (physical association). chromatin immunoprecipitation assay, macrophage, bone marrow, PMID 23932714